MNXR193226: cysteine desulfurase

Reaction: L-alanine + a [bis(guanylyl molybdopterin) cofactor chaperone]-S-sulfanyl-L-cysteine = a [bis(guanylyl molybdopterin) cofactor chaperone]-L-cysteine + L-cysteine
Mass and charge balanced.
Compounds:
- L-alanine (MNXM1105732; chebi:57972), C3H7NO2, charge 0, SMILES C[C@H]([NH3+])C(=O)[O-]
- a [bis(guanylyl molybdopterin) cofactor chaperone]-S-sulfanyl-L-cysteine (MNXM1134519; metacycM:Mo-bis-MGD-Chaperone-Cys-Persulfide), C3H5NOS2*2, charge 0, SMILES [*]N[C@@H](CSS)C([*])=O
- a [bis(guanylyl molybdopterin) cofactor chaperone]-L-cysteine (MNXM1134520; metacycM:Mo-bis-MGD-Chaperone-L-cysteine), C3H5NOS*2, charge 0, SMILES [*]N[C@@H](CS)C([*])=O
- L-cysteine (MNXM738068; chebi:35235), C3H7NO2S, charge 0, SMILES [NH3+][C@@H](CS)C(=O)[O-]
EC numbers: 2.8.1.7 (cysteine desulfurase)

The same reaction in each source database:
- MetaCyc RXN-21566: L-cysteine + a [bis(guanylyl molybdopterin) cofactor chaperone]-L-cysteine => L-alanine + a [bis(guanylyl molybdopterin) cofactor chaperone]-S-sulfanyl-L-cysteine
